3,4-dichloroaniline
Oncorhynchus mykiss, Comparative Toxicogenomics Database, MeSH C014464

3,4-dichloroaniline results in increased expression of mRNA:
- ACAD9, ACIN1A, ACSS1, ADAMTS15A, AHR2, AIDA, AKIP1, ALDH7A1, ANKRD10B, ARHGEF25A, ARID4A, ARRDC3A, ASNS, ATP5IF1A, BAG3, BIRC5A, BTG3, CCDC167, CDKN1BA, CDN2B, CENPI, CEP170AA, CHKA, CLCC1, CLIP2, CRIM1, DARS1, DDX27, DDX5, DENND2B, DUSP2, DYNLRB1, ECT2, EEF1E1, EEIG1B, EIF2B5, ELOVL6, ENPP1, ERBB2, ESCO2, FDFT1, FMR1, GARS1, GLA, GLUT1A, GM2A, GNPNAT1, H1-10, HAS2, HAUS4, HDAC10, HIVEP1, HIVEP2A, HSP70A, IFM3, IIP, IL13RA1A, INSIG1, IPYR, KDM8, KLF6A, KMT5AB, LAMC1, LBR, LCLAT1, LIPF, LNX1, LONP1, LONRF1L, LSS, MAN2B2, MAP3K5, MICALL1A, MICU2, MIPOL1, MMP, MMP14B, MRM2, NARS1, NIT1, NR1D4B, NUPR1B, OSBPL3B, PAWR, PCOLCE2B, PRAF3, PRKDC, PRRX1B, PTPDC1A, PTTG1, RBM12, RBM12BB, RLF, ROCK2A, RUVBL2, SCARB2A, SFRS3, SGO2, SKIB, SLC1A4, SLC66A3, SLC6A9, SMO, SNX4, SPTSSA, SRD5A1, STOML2, TGFR2, TIAM2B, TNS1B, TRAPPC6B, UQCRC2B, VTG3, WDR25, YARS1, YDJC, ZDHHC7, ZFAND1, ZFAND5B (PMID 39709020)

3,4-dichloroaniline results in decreased expression of mRNA:
- CHCHD10, CLVS2, COMTD1, DPH5, GPT2, LENG9, PPARG (PMID 39709020)

Effects on cell and tissue processes:
- 3,4-dichloroaniline results in increased cell death, in Gills, Cell Line (PMID 30825313)
